Organism: Polynucleobacter asymbioticus (strain DSM 18221 / CIP 109841 / QLW-P1DMWA-1) (Polynucleobacter necessarius subsp. asymbioticus)

Sub-pathway: S-adenosyl-L-methionine from L-methionine
Step 1 of 1: S-adenosylmethionine synthase, gene metK (Pnuc_2003), UniProt A4T0F0, EC 2.5.1.6
  L-methionine + ATP + H2O = S-adenosyl-L-methionine + phosphate + diphosphate [RHEA:21080]
  Cofactors: Mg(2+), K(+)
  Location: Cytoplasm
  Function: Catalyzes the formation of S-adenosylmethionine (AdoMet) from methionine and ATP. The overall synthetic reaction is composed of two sequential steps, AdoMet formation and the subsequent tripolyphosphate hydrolysis which occurs prior to release of AdoMet from the enzyme.
  Evidence for the pathway: by sequence model

Pathway: S-adenosyl-L-methionine biosynthesis (amino-acid biosynthesis) in Polynucleobacter asymbioticus (strain DSM 18221 / CIP 109841 / QLW-P1DMWA-1) (Polynucleobacter necessarius subsp. asymbioticus).
